CTNNA2: pathway-derived functional interactions
Reactome functional interaction network. Organism: Homo sapiens.

- CTNNA2 is acted on by [catalysis, same complex, shared input] CTNNB1.
- CTNNA2 is acted on by [catalysis] ADAM17, MAP2K6, MMP1, MMP13, MMP14, MMP15, MMP16, MMP19, MMP2, MMP20, MMP21, MMP23B, MMP24, MMP25, MMP27, MMP7, MMP8, MMP9.
- CTNNA2 is functionally linked, without direction, to [same complex, shared input] ABL1, BNIP2, BOC, CDC42, CDH1, CDH10, CDH11, CDH12, CDH13, CDH15, CDH16, CDH17, CDH18, CDH19, CDH20, CDH22, CDH23, CDH24, CDH3, CDH4, CDH5, CDH6, CDH7, CDH8, CDH9, CDHR1, CDHR2, CDON, CELSR1, CELSR2, CELSR3, DCHS1, FAT1, FAT2, MAPK11, MAPK12, MAPK14, PCDH1, PCDH10, PCDH11X, PCDH11Y, PCDH12, PCDH15, PCDH20, PCDH7, PCDH8, PCDH9, PCDHA1, PCDHA10, PCDHA11, PCDHA12, PCDHA13, PCDHA2, PCDHA3, PCDHA4, PCDHA5, PCDHA6, PCDHA7, PCDHA8, PCDHA9, PCDHAC1, PCDHAC2, PCDHB1, PCDHB10, PCDHB11, PCDHB12, PCDHB13, PCDHB14, PCDHB15, PCDHB16, PCDHB2, PCDHB3, PCDHB4, PCDHB5, PCDHB6, PCDHB7, PCDHB8, PCDHGA1, PCDHGA10, PCDHGA11, PCDHGA12, PCDHGA2, PCDHGA3, PCDHGA5, PCDHGA6, PCDHGA7, PCDHGA8, PCDHGB1, PCDHGB2, PCDHGB4, PCDHGB6, PCDHGB7, PCDHGC3, PCDHGC4, PCDHGC5, SPAG9.
- CTNNA2 is functionally linked, without direction, to [same complex] ACTA1, ACTA2, ACTB, ACTBL2, ACTC1, ACTG1, ACTG2, ACTR2, CDH2, JUP.